Pathway: S-adenosylmethioninamine biosynthesis
Organism: Nicotiana tabacum (Common tobacco)

Class: Amine and polyamine biosynthesis

Sub-pathway: S-adenosylmethioninamine from S-adenosyl-L-methionine
Step 1 of 1: S-adenosylmethionine decarboxylase proenzyme, gene SAMDC, UniProt O04009, EC 4.1.1.50
  S-adenosyl-L-methionine + H(+) = S-adenosyl 3-(methylsulfanyl)propylamine + CO2 [RHEA:15981]
  Cofactors: pyruvate
